Regulated entity: SH2B2
Type: protein
Organism: Homo sapiens
Identifier: O14492
Protein name: SH2B adapter protein 2

Curated causal relations that act on it:
- AKT (protein family: AKT1, AKT2, AKT3) up-regulates the activity of SH2B2 by phosphorylation at Ser598 (SARSRSNsAERLLEA).
  Evidence (PMID 16141217; Mus musculus): This study identifies APS as a novel physiological substrate for PKB and the first serine phosphorylation site on APS
- AKT1 (RAC-alpha serine/threonine-protein kinase) up-regulates the activity of SH2B2 by phosphorylation at Ser598 (SARSRSNsAERLLEA).
  Evidence (PMID 16141217; Mus musculus): This study identifies APS as a novel physiological substrate for PKB and the first serine phosphorylation site on APS
- NTRK1 (High affinity nerve growth factor receptor) up-regulates SH2B2 by phosphorylation.
  Evidence (PMID 9856458; Homo sapiens, neuron): Two substrates of trk kinases, raps and sh2-b. raps and sh2-b mediate trk signaling in developing neurons
- PTEN (Phosphatidylinositol 3,4,5-trisphosphate 3-phosphatase and dual-specificity protein phosphatase PTEN) increases the expression of SH2B2 by transcriptional regulation (indirect).
  Evidence (PMID 11494141; Homo sapiens): Defects in PTEN, a tumor suppressor, have been found in cancers arising in a variety of human tissues. To elucidate the tumor-suppressive function of this gene, we have been analysing expression profiles of cancer cells after introduction of exogenous PTEN. Those experiments identified 99 candidate genes that were transcriptionally transactivated. Among them, we report here the further analyses of eight genes, EGR2/Krox-20, BPOZ, APS, HCLS1/HS1, DUSP1/MKP1, NDRG1/Drg1/RTP, NFIL3/E4BP4, and a novel gene (PINK1, PTEN-induced putative kinase).
- AKT (protein family: AKT1, AKT2, AKT3) acts, with unknown effect, on SH2B2 by phosphorylation at Ser598 (SARSRSNsAERLLEA).
  Evidence (PMID 16141217; Mus musculus): Serine 588 of APS is a newly identified target for protein kinase B in intact cells and in vitro. The precise function of this PKB-mediated phosphorylation event is not entirely clear but may be responsible for regulating cellular localization and will be the subject of future investigation.
- AKT1 (RAC-alpha serine/threonine-protein kinase) acts, with unknown effect, on SH2B2 by phosphorylation at Ser598 (SARSRSNsAERLLEA).
  Evidence (PMID 16141217; Mus musculus): Serine 588 of APS is a newly identified target for protein kinase B in intact cells and in vitro. The precise function of this PKB-mediated phosphorylation event is not entirely clear but may be responsible for regulating cellular localization and will be the subject of future investigation.